Adam8 (MGI:MGI:107825)
Organism: Mus musculus
Type: Gene Ontology causal activity model

Annotated activities:
- Adam8 has metallopeptidase activity [direct assay: PMID 12372841]
- Adam8 acts causally upstream of or within cell-cell adhesion [direct assay: PMID 12372841]
Other statements:
- Adam8 (located in plasma membrane) [direct assay: PMID 12372841]